EC 1.3.5.1: succinate dehydrogenase (BRENDA) (part 12 of 12)

Manhas, N.; Duong, Q.; Lee, P.; Richardson, J.; Robertson, J.; Moxley, M.; Bazil, J. Computationally modeling mammalian succinate dehydrogenase kinetics identifies the origins and primary determinants of ROS production (2020), J. Biol. Chem., 295, 15262-15279 .
Organisms: Bos taurus, Cavia porcellus
Protein: SDHA (P31039) [Bos taurus]; Sdha (H0VDG4) [Cavia porcellus]
Natural substrates and products: succinate + a quinone -> fumarate + a quinol [Cavia porcellus, Bos taurus]
Cofactors: FAD (bound in the SdhA subunit) [Cavia porcellus, Bos taurus]; Fe-S cluster (the SDHB subunit of the enzyme complex contains three iron-sulfur clusters (ISCs): [2Fe-2S], [4Fe-4S], and [3Fe-4S]) [Cavia porcellus, Bos taurus]
Metals and ions: Fe2+ (within Fe-S clusters) [Bos taurus]; Fe2+ (within three Fe-S clusters) [Cavia porcellus]
Function: succinate dehydrogenase (SDH) can produce significant amounts of superoxide and hydrogen peroxide (H2O2), which hinders the development of next-generation antioxidant therapies targeting mitochondria [Cavia porcellus, Bos taurus]; physiological function (succinate dehydrogenase (SDH) is an inner mitochondrial membrane protein complex that links the Krebs cycle to the electron transport system. It can produce significant amounts of superoxide and hydrogen peroxide (H2O2), kinetic mechanism and computational modelling including the major redox centers in the complex, namely FAD, three iron-sulfur clusters, and a transiently bound semiquinone, detailed overview. Oxidation state transitions involve a one- or two-electron redox reaction, each being thermodynamically constrained. When the quinone reductase site is inhibited or the quinone pool is highly reduced, superoxide is generated primarily by the FAD. In addition, H2O2 production is only significant when the enzyme is fully reduced, and fumarate is absent. SDH significantly contributes to total mitochondrial ROS production) [Cavia porcellus, Bos taurus]
Localisation: mitochondrial inner membrane [Cavia porcellus, Bos taurus]
Source tissue: heart [Cavia porcellus, Bos taurus]
pH optimum: 7.2 (assay at) [Bos taurus]; 7.2-8 (assay at) [Cavia porcellus]
Temperature optimum: 30-37 °C (assay at) [Cavia porcellus]; 37 °C (assay at) [Bos taurus]
Names used: SDH [Cavia porcellus, Bos taurus]; succinate dehydrogenase [Cavia porcellus, Bos taurus]

Starbird, C.A.; Tomasiak, T.M.; Singh, P.K.; Yankovskaya, V.; Maklashina, E.; Eisenbach, M.; Cecchini, G.; Iverson, T.M. New crystal forms of the integral membrane Escherichia coli quinol fumarate reductase suggest that ligands control domain movement (2018), J. Struct. Biol., 202, 100-104 .
Organisms: Escherichia coli
Protein: frdA (P00363), frdB (P0AC47), frdC (P0A8Q0), frdD (P0A8Q3) (subunits frdA, frdB, frdC, and frdD)
Natural substrates and products: succinate + menaquinone -> fumarate + menaquinol
Cofactors: FAD (bound to flavoprotein FrdA); Fe-S center (iron-sulfur protein FrdB)
Function: evolution (quinol:fumarate reductase (QFR) is a member of the respiratory complex II superfamily); FrdAR287 is essential for catalytic protonation/deprotonation of fumarate/succinate, an intriguing mechanism for substrate control of capping domain position is via the charge on the dicarboxylate affecting the pKa of FrdAR287. Ligand control of domain position suggests a mechanism for ingress and egress of substrate facilitated by the changes in the locations of active site residues; physiological function (in addition to its role in bioenergetics, QFR binds to the FliG subunit of the switch-motor of the bacterial flagellar rotor and promotes clockwise rotation of the flagellum, which is essential for chemotaxis)
Localisation: membrane (QFR is an integral membrane protein with membrane-spanning subunits FrdC and FrdD)
Subunits: tetramer (enzyme QFR is composed of four polypeptide chains, two of which are soluble (flavoprotein, FrdA and iron-sulfur protein, FrdB) and two of which are membrane-spanning (FrdC and FrdD))
Crystal structure: purified enzyme QFR alone r with bound FLiG in two crystal forms, one grown from the lipidic cubic phase and one grown from dodecyl maltoside micelles, the first exhibiting crystal packing similar to previous crystal forms, while the latter displays a unique crystal packing providing the view of the QFR active site without a dicarboxylate ligand. For LCP crystallization 25 mg/ml protein (QFR or QFR-FliG) is mixed in a 40:60 ratio with 1-(9Z-octadecenoyl)-rac-glycerol (9.9 MAG), crystals are grown using 50 nl mesophase and 800 nl precipitant containing 200 mM NH4F, 100 mM Bis-Tris pH 7.5, 22% PEG 400, and 5% pentaerythritol propoxylate, crystals of QFR grow using the same conditions as crystals of QFR-FliG, with the crystals from the QFR-FliG mixture being better suited to diffraction analysis. For micellar crystallization of QFR-FliG in 20 mM Tris pH 7.4, 0.02% DDM, sitting drop vapor diffusion method is used, mixing of with 200 nl of 25 mg/ml protein and 200 nl of reservoir solution, containing 10-20% PEG 400-900, 15-50 mM divalent cation (CaCl2, Ca(CH3COO)2, or MgCl2), and 50 mM Bis-Tris, pH 6.5, X-ray diffraction structure determination and analysis at 7.5 and 3.35 A resolution, respectively
Names used: Complex II homolog; FRdABCD; menaquinol-1 fumarate reductase; QFR; quinol:fumarate reductase

Gong, H.; Gao, Y.; Zhou, X.; Xiao, Y.; Wang, W.; Tang, Y.; Zhou, S.; Zhang, Y.; Ji, W.; Yu, L.; Tian, C.; Lam, S.; Shui, G.; Guddat, L.; Wong, L.; Wang, Q.; Rao, Z. Cryo-EM structure of trimeric Mycobacterium smegmatis succinate dehydrogenase with a membrane-anchor SdhF (2020), Nat. Commun., 11, 4245 .
Organisms: Mycolicibacterium smegmatis, Mycolicibacterium smegmatis ATCC 700084, Mycolicibacterium smegmatis mc(2)155
Protein: sdhA (A0QT08), sdhB (A0QT07), sdhC (A0QT10), MSMEG_1671 (A0QT09) (SdhA, SdhB, SdhC, and SdhD proteins forming one subunit of the heterotrimeric enzyme) [Mycolicibacterium smegmatis, Mycolicibacterium smegmatis ATCC 700084, Mycolicibacterium smegmatis mc(2)155]
Natural substrates and products: succinate + a quinone -> fumarate + a quinol [Mycolicibacterium smegmatis, Mycolicibacterium smegmatis ATCC 700084, Mycolicibacterium smegmatis mc(2)155]
Cofactors: FAD [Mycolicibacterium smegmatis]; Fe-S cluster (three clusters) [Mycolicibacterium smegmatis]
KM: 0.0658 mM for succinate (pH 7.4, 37°C, recombinant Sdh2) [Mycolicibacterium smegmatis]
kcat: 3.16 s-1 for succinate (pH 7.4, 37°C, recombinant Sdh2) [Mycolicibacterium smegmatis]
Function: the membrane-anchored SdhF is a subunit of the enzyme complex II (Sdh2). The 3 kDa SdhF forms a single transmembrane helix, and this helix plays a role in blocking the canonically proximal quinone-binding site. Location and interaction of SdhF subunit in Sdh2 protein. Two distal quinone-binding sites with bound quinones are identified, one distal binding site is formed by neighboring subunits of the complex. Major redox centers in the complex are FAD, three iron-sulfur clusters, and a transiently bound semiquinone. The purified recombinant Sdh2 is a functioning complex that couples succinate oxidation to menadione reduction. Enzyme structure analysis, overview [Mycolicibacterium smegmatis]; physiological function (succinate dehydrogenase (SDH) is a protein complex that links the Krebs cycle to the electron transport system. It can produce significant amounts of superoxide and hydrogen peroxide (H2O2), kinetic mechanism and computational modelling including the major redox centers in the complex, namely FAD, three iron-sulfur clusters, and a transiently bound semiquinone, overview) [Mycolicibacterium smegmatis]
Subunits: heterotrimer (determination and analysis of the cryo-electronic microscopy structure of trimeric succinate dehydrogenase with the membrane-anchor SdhF at 2.8 A resolution. The membrane-anchored SdhF is a subunit of the enzyme complex II. The 3 kDa SdhF forms a single transmembrane helix, and this helix plays a role in blocking the canonically proximal quinone-binding site. Within the trimer, each of the three assemblies contains four canonical proteins: an FAD (flavin adenine dinucleotide)-binding protein (SdhA), an iron-sulfur protein (SdhB), and two membrane-anchored proteins (SdhC and SdhD), each with three transmembrane helices) [Mycolicibacterium smegmatis]
Cloning: gene MSMEG_1671, recombinant expression of C-terminally His10-tagged protein Sdh2D in Mycobacterium smegmatis mutant strain mc2 51 [Mycolicibacterium smegmatis]
Purification: recombinant His10-tagged protein Sdh2D from Mycobacterium smegmatis mutant strain mc2 51 by nickel affinity chromatography, digitonin treatment, and gel filtration [Mycolicibacterium smegmatis]
Names used: SDH [Mycolicibacterium smegmatis]; SDH2 [Mycolicibacterium smegmatis]; SdhA (catalytic FAD binding subunit) [Mycolicibacterium smegmatis]; SdhD (hydrophobic membrane anchor protein subunit) [Mycolicibacterium smegmatis]; succinate dehydrogenase [Mycolicibacterium smegmatis]

Maher, M.J.; Herath, A.S.; Udagedara, S.R.; Dougan, D.A.; Truscott, K.N. Crystal structure of bacterial succinate quinone oxidoreductase flavoprotein SdhA in complex with its assembly factor SdhE (2018), Proc. Natl. Acad. Sci. USA, 115, 2982-2987 .
Organisms: Escherichia coli
Protein: sdhA (P0AC41) (subunit SdhA)
Natural substrates and products: succinate + a quinone -> fumarate + a quinol
Cofactors: FAD (bound to the binding site for FAD in the FAD-binding domain (residues 1-245 and 351-431), which includes a Rossmann-type fold); Fe-S cluster; the biogenesis of flavinylated SdhA, the catalytic subunit of SQR, is assisted by a highly conserved assembly factor termed SdhE in bacteria via an unknown mechanism. SdhE makes a direct interaction with the flavin adenine dinucleotide-linked residue His45 in SdhA and maintains the capping domain of SdhA in an open conformation. This displaces the catalytic residues of the succinate dehydrogenase active site by as much as 9.0 A compared with SdhA in the assembled SQR complex. These data suggest that bacterial SdhE proteins, and their mitochondrial homologues, are assembly chaperones that constrain the conformation of SdhA to facilitate efficient flavinylation while regulating succinate dehydrogenase activity for productive biogenesis of SQR. The SdhE protein forms an intimate complex with SdhA, with a buried surface area. Three regions of SdhE make contact with the SdhA protein, namely residues 5-25 (which encompass helix alpha1, the N terminus of alpha2, and the loop that connects these two regions), residues 47-61 (which form helix alpha4), and residues 80-86 (which form the C-terminus). Binding structure, detailed overview. rotation of the SdhA capping domain accompanies formation of the SdhAE complex. SdhE stabilizes SdhA in a nonactive conformation during assembly, mechanism of action of SdhE in the biogenesis of holo-SdhA
Metals and ions: Fe2+ (within three Fe-S clusters)
Function: metabolism (succinate:quinone oxidoreductase (SQR) functions in energy metabolism, coupling the tricarboxylic acid cycle and electron transport chain in bacteria and mitochondria. The biogenesis of flavinylated SdhA, the catalytic subunit of SQR, is assisted by a highly conserved assembly factor termed SdhE in bacteria via an unknown mechanism. Bacterial SdhE proteins, and their mitochondrial homologues, seem to be assembly chaperones that constrain the conformation of SdhA to facilitate efficient flavinylation while regulating succinate dehydrogenase activity for productive biogenesis of SQR); physiological function (succinate:quinone oxidoreductase (SQR) is a multisubunit membrane-associated enzyme found in the cytoplasm of bacteria and in the matrix of mitochondria (where it is commonly termed complex II). The enzyme is central to cellular metabolism and energy conversion, contributing to the tricarboxylic acid cycle and the electron transport chain. It catalyzes the oxidation of succinate to fumarate, which is coupled to electron transfer through flavin adenine dinucleotide (FAD) and three Fe-S clusters, resulting in the reduction of the electron carrier ubiquinone to ubiquinol. Succinate:quinone oxidoreductase (SQR) functions in energy metabolism, coupling the tricarboxylic acid cycle and electron transport chain in bacteria and mitochondria)
Localisation: cytoplasm (membrane-associated enzyme complex)
Subunits: succinate:quinone oxidoreductase (SQR) is a multisubunit membrane-associated enzyme. The structure of SdhA is composed of four domains: an FAD-binding domain (residues 1-245 and 351-431), which includes a Rossmann-type fold and provides the binding site for FAD, a capping domain composed of residues 245-351, a helical domain composed of residues 431-547, and a C-terminal domain composed of residues 547-583. The position of the SdhA capping domain is markedly different in the SdhAE assembly relative to SQR, structure comparisons, proposed SdhA assembly pathway, detailed overview. In contrast to the significant structural rearrangements in SdhA, which accompany formation of the SdhAE complex, the structure of SdhE is virtually unchanged
Crystal structure: purified SdhA in complex with SdhE, hanging-drop vapor diffusion, mixing of 0.001 ml of 6.3 mg/ml protein in 50 mM Tris-HCl, pH 8.0, 300 mM NaCl with 0.001 ml of crystallization solution containing 0.1 M HEPES, pH 7.5, 0.2 M MgCl2 hexahydrate, 30% w/v PEG 3350, and 40 mM NaF, at 20°C, X-ray diffraction structure determination and analysis at 2.15 A resolution
Cloning: gene sdhA from Escherichia coli strain MC4100, recombinant expression of non-tagged SdhA in Escherichia coli strain BL21(DE3) CodonPlus-RIL, coexpression with His6-tagged SdhE
Purification: recombinant non-tagged SdhA complxed with His6-tagged SdhE from Escherichia coli by nickel affinity chromatography and gel filtration to homogeneity, elution as a heterodimer with FAD covalently bound (to SdhA) within the binary complex
Names used: bacterial succinate:quinone oxidoreductase flavoprotein; complex II; SdhA; SQR

Guan, H.H.; Hsieh, Y.C.; Lin, P.J.; Huang, Y.C.; Yoshimura, M.; Chen, L.Y.; Chen, S.K.; Chuankhayan, P.; Lin, C.C.; Chen, N.C.; Nakagawa, A.; Chan, S.I.; Chen, C.J. Structural insights into the electron/proton transfer pathways in the quinol fumarate reductase from Desulfovibrio gigas (2018), Sci. Rep., 8, 14935 .
Organisms: Megalodesulfovibrio gigas, Megalodesulfovibrio gigas DSM 1382
Protein: fdrB (T2G9X8) [Megalodesulfovibrio gigas, Megalodesulfovibrio gigas DSM 1382]
Natural substrates and products: succinate + menaquinone -> fumarate + menaquinol [Megalodesulfovibrio gigas, Megalodesulfovibrio gigas DSM 1382]
Substrates and products: analysis of the electron/proton transfer pathways in the quinol:fumarate reductase from Desulfovibrio gigas, overview [Megalodesulfovibrio gigas, Megalodesulfovibrio gigas DSM 1382]
Cofactors: heme b (two b-hemes are bound per homodimer) [Megalodesulfovibrio gigas]; menaquinone (one menaquinone molecule is bound near heme bL in the hydrophobic subunit C) [Megalodesulfovibrio gigas]
Function: evolution (one menaquinone molecule is bound near heme bL in the hydrophobic subunit C. This location of the menaquinone-binding site differs from the menaquinol-binding cavity proposed previously for QFR from Wolinella succinogenes. The observed bound menaquinone might serve as an additional redox cofactor to mediate the proton-coupled electron transport across the membrane) [Megalodesulfovibrio gigas]; metabolism (QFR catalyzes the coupled reduction of fumarate to succinate with the oxidation of hydroquinone (quinol) to quinone on opposite sides of the inner cytoplasmic membrane. The reverse reaction, namely, the coupled oxidation of succinate to fumarate with the reduction of quinone to quinol, is catalyzed by the well-studied succinate:quinone reductase (SQR, EC 1.3.5.1), often referred to as complex II in the respiratory electron-transport chain of aerobic organisms) [Megalodesulfovibrio gigas]; quinol:fumarate reductase (QFR) is an integral membrane protein with three subunits: a flavoprotein (subunit A), an iron-sulphur protein (subunit B), and a membrane-embedded subunit (subunit C) [Megalodesulfovibrio gigas]; physiological function (the membrane-embedded quinol:fumarate reductase (QFR) in anaerobic bacteria catalyzes the reduction of fumarate to succinate by quinol in the anaerobic respiratory chain) [Megalodesulfovibrio gigas]
Localisation: membrane (quinol:fumarate reductase (QFR) is an integral membrane protein) [Megalodesulfovibrio gigas]
Subunits: homodimer (QFR is a homodimer, each protomer comprising two hydrophilic subunits, A and B, and one transmembrane subunit C, together with six redox cofactors including two b-hemes. One menaquinone molecule is bound near heme bL in the hydrophobic subunit C. Two heterotrimeric complexes, each comprising subunits A, B and C, form one stable homodimer (A2B2C2) with major contacts between two C subunit. The formation of the homo-dimer, (A2B2C2), arises from contact of the two C subunits) [Megalodesulfovibrio gigas]
pH optimum: 7.6 (assay at) [Megalodesulfovibrio gigas]
Temperature optimum: 37 °C (assay at) [Megalodesulfovibrio gigas]
Crystal structure: purified native enzyme, hanging drop vapour diffusion method, mixing of 0.001 ml of protein solution and 0.001 ml of reservoir solution, and equilibration against 0.15 ml of reservoir solution containing 100 mM NaCl, 28% PEG 4000, and 100 mM Tris, pH 8.5, at 18 °C for two weeks, X-ray diffraction structure determination and analysis at resolution 3.6 A, molecular replacement method using the structure of QFR from Wolinella succinogenes (PDB ID 2BS2) without redox cofactors as the search model, modelling [Megalodesulfovibrio gigas]
Purification: native enzyme from cell-free supernatant of cell extract by anion exchange chromatography, dialysis, and another anion exchange chromatography, followed gel filtration and ultrafiltration [Megalodesulfovibrio gigas]
Names used: fdrB [Megalodesulfovibrio gigas]; QFR [Megalodesulfovibrio gigas]; quinol:fumarate reductase [Megalodesulfovibrio gigas]